GLI1-MRTFA-SRF complex
Organism: Oryctolagus cuniculus
Source: CORUM 5.0

Subunits:
- 
- GLI1
- SRF